SNARE complex (STX11, VAMP2, SNAP23)

Organism: Homo sapiens

Subunits
Synaptosomal-associated protein 23 (SNAP23, UniProt O00161). Essential component of the high affinity receptor for the general membrane fusion machinery and an important regulator of transport vesicle docking and fusion.
Syntaxin-11 (STX11, UniProt O75558). SNARE that acts to regulate protein transport between late endosomes and the trans-Golgi network.
Vesicle-associated membrane protein 2 (VAMP2, UniProt P63027). Involved in the targeting and/or fusion of transport vesicles to their target membrane.